MNXR172309: reaction in the MetaNetX namespace

Reaction: Lys-p-nitroanilide + H2O = L-lysine + 4-nitroaniline
Not balanced or not checked.
EC numbers: 3.4.11

The same reaction in each source database:
- SABIO-RK 14445: H2O + Lys-p-nitroanilide = 4-Nitroaniline + Lysine
